GOT1 (SGD:S000004906)
Organism: Saccharomyces cerevisiae S288C
Type: Gene Ontology causal activity model

Annotated activities:
- GOT1 has no recorded molecular function [no data found: GO_REF:0000015]
- GOT1 acts in endoplasmic reticulum to Golgi vesicle-mediated transport [mutant phenotype: PMID 10406798]
Other statements:
- GOT1 (located in COPII-coated ER to Golgi transport vesicle) [direct assay: PMID 19383723]
- GOT1 (located in Golgi apparatus) [direct assay: PMID 19383723]
- GOT1 (located in Golgi cis cisterna) [direct assay: PMID 10406798]
- GOT1 (located in Golgi membrane) [direct assay: PMID 10406798]
- GOT1 (located in endoplasmic reticulum) [direct assay: PMID 19383723]